Pathway figure: Ethylene biosynthesis pathway
Paper: ABA crosstalk with ethylene and nitric oxide in seed dormancy and germination. Erwann Arc, et al. Front Plant Sci. 2013;4:63. PMC3607800, F3

Caption: Ethylene biosynthesis pathway. S-adenosyl-methionine (S-AdoMet) is synthesized from the methionine by the S-adenosyl-methionine synthetase (SAM synthetase) with one ATP molecule expensed per S-AdoMet synthesized. S-AdoMet is then converted to 1-aminocyclopropane-1-carboxylic acid (ACC) by ACC synthase, 5′-methylthioadenosine (MTA) being a by-product. MTA is recycled to methionine by successive enzymatic reactions involving various intermediates (MTR, 5-methylthioribose; KMB, 2-keto-4-methylthiobutyrate), which constitute the methionine (Yang) cycle. S-AdoMet is also the precursor of the spermidine/spermine biosynthesis pathway. Ethylene production is catalyzed by the ACC oxidase using ACC as substrate, and generates carbon dioxide and hydrogen cyanide. Malonylation of ACC to malonyl-ACC (MACC) reduces ACC content and consequently ethylene production.
